Organism: Homo sapiens

Regulation collected from pathway and interaction resources:
FAM3C (Protein FAM3C) acts on [this gene product] [CellTalkDB; PMID 32103204]
SHMT1+SLC6A5 complex acts on [this gene product] [CellChatDB; PMID 9131721]
SHMT1+SLC6A9 complex acts on [this gene product] [CellChatDB; PMID 9131721]
SHMT2+SLC6A5 complex acts on [this gene product] [CellChatDB; PMID 9131721]
SHMT2+SLC6A9 complex acts on [this gene product] [CellChatDB; PMID 9131721]
Binding partners, no direction known: BAG6 [HPRD, SPIKE; PMID 16169070, 16713569]; PSD [HPRD, SPIKE; PMID 16169070]

Intercellular roles and location: cell surface, extracellular, intracellular, ion channel, plasma membrane, receptor, transmembrane, transporter

Target: GLRA2
Identifier: P23416
Protein name: Glycine receptor subunit alpha-2